Organism: Mus musculus
Source: CORUM
Purification: coimmunoprecipitation
Reference: PMID 15920471

Subunits (2):
- Gata1 (GATA binding protein 1): Erythroid transcription factor
- Gfi1b (growth factor independent 1B): Zinc finger protein Gfi-1b 

Complex: Gata1-Gfi1b complex
Experiments suggest a role for the Gata1-Gfi1b complex in the repression of genes associated with cell proliferation.
Functions: negative regulation of transcription, DNA-templated; cell differentiation; nucleus
